Category: Iron deficiency anemia
Organism: Homo sapiens
Source: DisGeNet, disease

Members (4):
SLC11A2, SOD1, TFRC, TMPRSS6